MNXR195278: reaction in the MetaNetX namespace

Reaction: Spike glycoprotein + DPP4 = Receptor-ligand complex
Not balanced or not checked.
Compounds:
- Spike glycoprotein (MNXM1137275; sabiorkM:31598)
- DPP4 (MNXM1137290; sabiorkM:31620)
- Receptor-ligand complex (MNXM162321; sabiorkM:29033)

The same reaction in each source database:
- SABIO-RK 15916: Spike glycoprotein + DPP4 = Receptor-ligand complex
